1,2-naphthoquinone
Rattus norvegicus, Comparative Toxicogenomics Database, MeSH C040756

Interactions in context:
- [1,2-naphthoquinone co-treated with Vehicle Emissions] results in increased expression of TACR1 mRNA (PMID 19399481)
- Capsaicin inhibits the reaction [[1,2-naphthoquinone co-treated with Vehicle Emissions] results in increased expression of TACR1 mRNA] (PMID 19399481)
- [1,2-naphthoquinone co-treated with Vehicle Emissions] results in increased expression of TACR2 mRNA (PMID 19399481)
- Capsaicin inhibits the reaction [[1,2-naphthoquinone co-treated with Vehicle Emissions] results in increased expression of TACR2 mRNA] (PMID 19399481)
- [1,2-naphthoquinone co-treated with Vehicle Emissions] results in increased expression of TRPV1 mRNA (PMID 19399481)
- Capsaicin inhibits the reaction [[1,2-naphthoquinone co-treated with Vehicle Emissions] results in increased expression of TRPV1 mRNA] (PMID 19399481)
